Organism: Neisseria meningitidis serogroup A / serotype 4A (strain DSM 15465 / Z2491)

Sub-pathway: agmatine from L-arginine
Step 1 of 1: Biosynthetic arginine decarboxylase, gene speA (NMA2017), UniProt Q9JT25, EC 4.1.1.19
  L-arginine + H(+) = agmatine + CO2 [RHEA:17641]
  Cofactors: Mg(2+), pyridoxal 5'-phosphate
  Evidence for the pathway: by sequence model

Pathway: agmatine biosynthesis (amine and polyamine biosynthesis) in Neisseria meningitidis serogroup A / serotype 4A (strain DSM 15465 / Z2491).
